Virtual Cell model, repository virtualcell/vcdb: CM_PM19804630_MB8::Activation_P90Rsk

cloned from 'CM_PM19804630_MB8::Activation_P90Rsk' owned by user PraneetDangol
cloned from 'CM_PM19804630_MB8::Activation_P90Rsk' owned by user ModelBrick
cloned from 'Agarwal CM_PM#####_MB5::Orton2009 - ModelBrick_P90Rsk' owned by user savi06
cloned from 'Orton2009 - ModelBrick_P90Rsk' owned by user mblinov
cloned from 'Orton2009 - ModelBrick_P90Rsk' owned by user cab15130


Species
- species_10: symbol Erk_act; initial 0
- species_12: symbol P90Rsk_act; initial 0
- species_13: symbol P90Rsk; initial 120000

Reactions
1. P90Rsk_Activation: species_13 => species_12
   modifier: species_10 (raises the rate)
   rate = (Kcat * Erk_act * P90Rsk / (km_act_P90Rsk + P90Rsk))
   with Kcat = 0.0213697 min-1
   in cell
2. P90Rsk_Deactivation: species_12 => species_13
   rate = (k1_dact_P90Rsk * P90Rsk_act)
   in cell

Parameters
km_act_P90Rsk = 763523 mmol.ml-1; k1_dact_P90Rsk = 0.005 min-1